A KEGG ortholog group

[Functional classification]
* KEGG Orthology (KO) > Not Included in Pathway or Brite > Unclassified: signaling and cellular processes > Structural proteins

The ortholog described above: uncharacterized membrane protein
KEGG ortholog K07288
Symbol: tspA

[Cross-references]
* COG: COG3170
